RHEA:13497: 5-dehydro-2-deoxygluconokinase

Enzyme classification: EC 2.7.1.92, 5-dehydro-2-deoxygluconokinase
Equation: 5-dehydro-2-deoxy-D-gluconate + ATP = 6-phospho-5-dehydro-2-deoxy-D-gluconate + ADP + H(+)
Left side:
- 5-dehydro-2-deoxy-D-gluconate: CHEBI:16669; formula C6H9O6, charge -1; SMILES O=C([O-])C[C@@H](O)[C@H](O)C(=O)CO
- ATP [ATP(4−)]: CHEBI:30616; formula C10H12N5O13P3, charge -4; SMILES Nc1ncnc2c1ncn2[C@@H]1O[C@H](COP(=O)([O-])OP(=O)([O-])OP(=O)([O-])[O-])[C@@H](O)[C@H]1O
Right side:
- 6-phospho-5-dehydro-2-deoxy-D-gluconate [6-phosphonato-5-dehydro-2-deoxy-D-gluconate(3−)]: CHEBI:57949; formula C6H8O9P, charge -3; SMILES O=C([O-])C[C@@H](O)[C@H](O)C(=O)COP(=O)([O-])[O-]
- ADP [ADP(3−)]: CHEBI:456216; formula C10H12N5O10P2, charge -3; SMILES Nc1ncnc2c1ncn2[C@@H]1O[C@H](COP(=O)([O-])OP(=O)([O-])[O-])[C@@H](O)[C@H]1O
- H(+) [hydron]: CHEBI:15378; formula H, charge 1; SMILES [H+]
Reaction SMILES (left to right): O=C([O-])C[C@@H](O)[C@H](O)C(=O)CO.NC1=NC=NC2=C1N=CN2[C@@H]1O[C@H](COP(=O)([O-])OP(=O)([O-])OP(=O)([O-])[O-])[C@@H](O)[C@H]1O>>O=C([O-])C[C@@H](O)[C@H](O)C(=O)COP(=O)([O-])[O-].NC1=NC=NC2=C1N=CN2[C@@H]1O[C@H](COP(=O)([O-])OP(=O)([O-])[O-])[C@@H](O)[C@H]1O.[H+]
Status: approved, chemically balanced.
Gene Ontology function: GO:0047590 5-dehydro-2-deoxygluconokinase activity
Cross-references: MetaCyc 5-DEHYDRO-2-DEOXYGLUCONOKINASE-RXN; KEGG R05661

Enzymes curated in Swiss-Prot (31 proteins, 30 organisms):
- Bacillus subtilis (strain 168): iolC, 5-dehydro-2-deoxygluconokinase (P42414; experimental; PMID:18310071)
- Bacillus anthracis: iolC, 5-dehydro-2-deoxygluconokinase (Q81QB7; by sequence model)
- Bacillus anthracis (strain A0248): iolC, 5-dehydro-2-deoxygluconokinase (C3PAZ0; by sequence model)
- Bacillus anthracis (strain CDC 684 / NRRL 3495): iolC, 5-dehydro-2-deoxygluconokinase (C3LHY4; by sequence model)
- Bacillus cereus (strain 03BB102): iolC, 5-dehydro-2-deoxygluconokinase (C1EVJ1; by sequence model)
- Bacillus cereus (strain ZK / E33L): iolC2, 5-dehydro-2-deoxygluconokinase 2 (Q4V1F7; by sequence model); iolC1, 5-dehydro-2-deoxygluconokinase 1 (Q63B75; by sequence model)
- Bacillus licheniformis (strain ATCC 14580 / DSM 13 / JCM 2505 / CCUG 7422 / NBRC 12200 / NCIMB 9375 / NCTC 10341 / NRRL NRS-1264 / Gibson 46): iolC, 5-dehydro-2-deoxygluconokinase (Q65D02; by sequence model)
- Bacillus thuringiensis (strain Al Hakam): iolC, 5-dehydro-2-deoxygluconokinase (A0REB4; by sequence model)
- Bacillus thuringiensis subsp. konkukian (strain 97-27): iolC, 5-dehydro-2-deoxygluconokinase (Q6HIK4; by sequence model)
- Bacillus velezensis (strain DSM 23117 / BGSC 10A6 / LMG 26770 / FZB42) (Bacillus amyloliquefaciens subsp. plantarum): iolC, 5-dehydro-2-deoxygluconokinase (A7ZAH9; by sequence model)
- Clostridium beijerinckii (strain ATCC 51743 / NCIMB 8052) (Clostridium acetobutylicum): iolC, 5-dehydro-2-deoxygluconokinase (A6M229; by sequence model)
- Clostridium botulinum (strain Alaska E43 / Type E3): iolC, 5-dehydro-2-deoxygluconokinase (B2V4J8; by sequence model)
- Clostridium botulinum (strain Eklund 17B / Type B): iolC, 5-dehydro-2-deoxygluconokinase (B2TJ78; by sequence model)
- Clostridium perfringens (strain 13 / Type A): iolC, 5-dehydro-2-deoxygluconokinase (Q8XP78; by sequence model)
- Clostridium perfringens (strain ATCC 13124 / DSM 756 / JCM 1290 / NCIMB 6125 / NCTC 8237 / Type A): iolC, 5-dehydro-2-deoxygluconokinase (Q0TUZ4; by sequence model)
- Clostridium tetani (strain Massachusetts / E88): iolC, 5-dehydro-2-deoxygluconokinase (Q898F0; by sequence model)
- Geobacillus kaustophilus (strain HTA426): iolC, 5-dehydro-2-deoxygluconokinase (Q5KYR3; by sequence model)
- Geobacillus thermodenitrificans (strain NG80-2): iolC, 5-dehydro-2-deoxygluconokinase (A4IPB3; by sequence model)
- Halalkalibacterium halodurans (strain ATCC BAA-125 / DSM 18197 / FERM 7344 / JCM 9153 / C-125) (Bacillus halodurans): iolC, 5-dehydro-2-deoxygluconokinase (Q9KAG8; by sequence model)
- Lacticaseibacillus casei (Lactobacillus casei): iolC, 5-dehydro-2-deoxygluconokinase (A5YBJ5; by sequence model)
- Listeria innocua serovar 6a (strain ATCC BAA-680 / CLIP 11262): iolC, 5-dehydro-2-deoxygluconokinase (Q92EQ5; by sequence model)
- Listeria monocytogenes serotype 4a (strain HCC23): iolC, 5-dehydro-2-deoxygluconokinase (B8DCT6; by sequence model)
- Listeria monocytogenes serotype 4b (strain CLIP80459): iolC, 5-dehydro-2-deoxygluconokinase (C1KZA1; by sequence model)
- Listeria monocytogenes serotype 4b (strain F2365): iolC, 5-dehydro-2-deoxygluconokinase (Q723S9; by sequence model)
- Listeria monocytogenes serovar 1/2a (strain ATCC BAA-679 / EGD-e): iolC, 5-dehydro-2-deoxygluconokinase (Q8Y9Y2; by sequence model)
- Mesomycoplasma hyopneumoniae (strain 232) (Mycoplasma hyopneumoniae): iolC, 5-dehydro-2-deoxygluconokinase (Q601P9; by sequence model)
- Mesomycoplasma hyopneumoniae (strain 7448) (Mycoplasma hyopneumoniae): iolC, 5-dehydro-2-deoxygluconokinase (Q4A8D9; by sequence model)
- Mesomycoplasma hyopneumoniae (strain J / ATCC 25934 / NCTC 10110) (Mycoplasma hyopneumoniae): iolC, 5-dehydro-2-deoxygluconokinase (Q4AAB0; by sequence model)
- Photobacterium profundum (strain SS9): iolC, 5-dehydro-2-deoxygluconokinase (Q6LK43; by sequence model)
- Shouchella clausii (strain KSM-K16) (Alkalihalobacillus clausii): iolC, 5-dehydro-2-deoxygluconokinase (Q5WKY9; by sequence model)

Literature: PMID:4328832, PMID:18310071
